MNXR191186: ribose-1,5-bisphosphate isomerase

Reaction: D-Ribulose 1,5-bisphosphate (MNXM1106710) = alpha-D-ribose 1,5-bisphosphate (MNXM740983)
Not balanced or not checked.
EC numbers: 5.3.1.29 (ribose-1,5-bisphosphate isomerase)

The same reaction in each source database:
- BiGG RBPI: D-Ribulose 1,5-bisphosphate = D-Ribose 1,5-bisphosphate
